Text mining of the figure suggests these Homo sapiens genes: MAPK10, IRF9, ISG15, IL10, IRF7, GYPB, IFNA1, IFNA2, IFNA4, IFNA5, IFNA6, IFNB1, IFNG, IKBKB, CHUK, REL, IRF3, EP300, RIPK1, SIKE1, TANK, TBK1, MAPK8, MAPK9, MAVS, RELA, NFKB1, IKBKG, ATF2, JUN, FADD, CNR1, NFKB2, TRAF3, RELB

Caption: BRO modulated virus-induced activation of the interferon response. (a) Regulation of interferon response factor (IRF) activation by PRR (pattern recognition receptors) during RV infection and (b) BRO effect on RV induced IRF activation by PRR. Pathway analyzed using IPA. Red or pink (upregulated), green (downregulated), gray or white (does not meet cut-off criteria or not involved in the pathway). Black solid arrows (direct interaction); black dotted arrows (indirect interaction).
Paper: Transcriptomic Analysis Reveals Priming of The Host Antiviral Interferon Signaling Pathway by Bronchobini® Resulting in Balanced Immune Response to Rhinovirus Infection in Mouse Lung Tissue Slices. Stella Marie Reamon-Buettner, et al. Int J Mol Sci. 2019 May;20(9):2242. PMC6540047
Pathway figure: Transcriptomic Analysis Reveals Priming of The Host Antiviral Interferon Signaling Pathway by Bronchobini® Resulting in Balanced Immune Response to Rhinovirus Infection in Mouse Lung Tissue Slices
